# SNX complex (SNX1a, SNX2, SNX4)

Organism: Homo sapiens

## Subunits
Sorting nexin-1 (SNX1, UniProt Q13596). Involved in several stages of intracellular trafficking. Interacts with membranes containing phosphatidylinositol 3-phosphate (PtdIns(3P)) or phosphatidylinositol 3,5-bisphosphate (PtdIns(3,5)P2) (PubMed:12198132). Acts in part as component of the retromer membrane-deforming SNX-BAR subcomplex. The SNX-BAR retromer mediates retrograde transport of cargo proteins from endosomes to the trans-Golgi network (TGN) and is involved in endosome-to-plasma membrane transport for cargo protein recycling. The SNX-BAR subcomplex functions to deform the donor membrane into a tubular profile called endosome-to-TGN transport carrier (ETC) (Probable). Can sense membrane curvature and has in vitro vesicle-to-membrane remodeling activity (PubMed:19816406, PubMed:23085988). Involved in retrograde endosome-to-TGN transport of lysosomal enzyme receptors (IGF2R, M6PR and SORT1) and Shiginella dysenteria toxin stxB. Plays a role in targeting ligand-activated EGFR to the lysosomes for degradation after endocytosis from the cell surface and release from the Golgi (PubMed:12198132, PubMed:15498486, PubMed:17550970, PubMed:17101778, PubMed:18088323, PubMed:21040701). Involvement in retromer-independent endocytic trafficking of P2RY1 and lysosomal degradation of protease-activated receptor-1/F2R (PubMed:16407403, PubMed:20070609). Promotes KALRN- and RHOG-dependent but retromer-independent membrane remodeling such as lamellipodium formation; the function is dependent on GEF activity of KALRN (PubMed:20604901). Required for endocytosis of DRD5 upon agonist stimulation but not for basal receptor trafficking (PubMed:23152498).
Sorting nexin-2 (SNX2, UniProt O60749). Involved in several stages of intracellular trafficking. Interacts with membranes containing phosphatidylinositol 3-phosphate (PtdIns(3P)) or phosphatidylinositol 3,5-bisphosphate (PtdIns(3,5)P2) (PubMed:16179610). Acts in part as component of the retromer membrane-deforming SNX-BAR subcomplex (PubMed:17101778). The SNX-BAR retromer mediates retrograde transport of cargo proteins from endosomes to the trans-Golgi network (TGN) and is involved in endosome-to-plasma membrane transport for cargo protein recycling. The SNX-BAR subcomplex functions to deform the donor membrane into a tubular profile called endosome-to-TGN transport carrier (ETC) (Probable). Can sense membrane curvature and has in vitro vesicle-to-membrane remodeling activity (PubMed:23085988). Required for retrograde endosome-to-TGN transport of TGN38 (PubMed:20138391). Promotes KALRN- and RHOG-dependent but retromer-independent membrane remodeling such as lamellipodium formation; the function is dependent on GEF activity of KALRN (PubMed:20604901).
Sorting nexin-4 (SNX4, UniProt O95219). May be involved in several stages of intracellular trafficking. Plays a role in recycling endocytosed transferrin receptor and prevent its degradation.